Relations of Homo sapiens DDIT4-AS1 in Comparative Toxicogenomics Database, through Pathway Commons
Pathway Commons computed the links between genes from records about chemicals. Many just mean that two genes share a chemical or a treatment in the cited papers.

DDIT4-AS1 controls expression of DDIT4 [PMID 33656867]; HOXB9 [PMID 33656867]; KCNC4 [PMID 33656867]; NPR3 [PMID 33656867]; PGPEP1 [PMID 33656867]; POPDC2 [PMID 33656867]; PSMB11 [PMID 33656867]; RIIAD1 [PMID 33656867]; SSTR5 [PMID 33656867]; TP53I11 [PMID 33656867]; WNT9A [PMID 33656867]; ZBTB5 [PMID 33656867]; ZNF385D [PMID 33656867].
DDIT4-AS1 is affected by S-(1,2-dichlorovinyl)-L-cysteine [PMID 35811015]; bisphenol A [PMID 33476716]; hydroxyl [PMID 33656867]; lipopolysaccharide [PMID 35811015]; ozone [PMID 33656867]; reactive oxygen species [PMID 33656867].